GALT
Type: protein
Organism: Homo sapiens
Identifier: P07902
Protein name: Galactose-1-phosphate uridylyltransferase

Targets:
GALT up-regulates the quantity of UDP-alpha-D-galactose(2-) (small molecule) by chemical modification. PMID 2011574
GALT up-regulates the quantity of alpha-D-glucose 1-phosphate(2-) (small molecule) by chemical modification. PMID 2011574
GALT down-regulates the quantity of UDP-alpha-D-glucose(2-) (chemical) by chemical modification. PMID 2011574
GALT down-regulates the quantity of alpha-D-galactose 1-phosphate (small molecule) by chemical modification. PMID 2011574